PI3K (phosphatidylinositide 3-kinases)/PTEN (phosphatase and tensin homolog gene)/Akt pathway
Therapeutic Prospects of Abemaciclib for Patients with Endometrial Cancer. Ahmad Awada, et al. Curr Oncol. 2024 Sep;31(9). PMC11431580, F4

PI3K (phosphatidylinositide 3-kinases)/PTEN (phosphatase and tensin homolog gene)/Akt pathway. The binding of growth factors (GFs) to the receptor tyrosine kinase activates the receptor complex, which, in turn, recruits and activates PI3K. The activated PI3K converts PIP2 (phosphatidylinositol-4,5-diphosphate) to PIP3 (phosphatidylinositol-3,4,5-triphosphate), which subsequently mediates the phosphorylation of Akt through PDK1 (protein kinase 1). Phosphorylated Akt is active on a wide range of substrates, but one of its most important targets is mTOR, which is involved in cell growth, proliferation, and survival. Activated Akt (protein kinase B) also interacts with the androgen receptor (AR) in an androgen-independent manner, leading to overactivation of the AR signaling pathway in castration-resistant prostate cancer. PTEN is a tumor suppressor that negatively regulates the pathway by removing the 3-phosphate from PIP3, converting it back to PIP2. Loss of PTEN leads to overactivation of Akt, which, in turn, is associated with uncontrolled cell proliferation, decreased apoptosis, and enhanced tumor angiogenesis [22]

Automatic matches of the figure's words to Homo sapiens gene names (unchecked): AR, PDK1, PTEN, MTOR
